Pathway: L-valine biosynthesis
Organism: Rhizobium meliloti (strain 1021) (Ensifer meliloti) (Sinorhizobium meliloti)

Class: Amino-acid biosynthesis

Sub-pathway: L-valine from pyruvate
Step 2 of 4: Ketol-acid reductoisomerase (NADP(+)), gene ilvC (R02068), UniProt Q52955, EC 1.1.1.86
  (2R)-2,3-dihydroxy-3-methylbutanoate + NADP(+) = (2S)-2-acetolactate + NADPH + H(+) [RHEA:22068]
  (2R,3R)-2,3-dihydroxy-3-methylpentanoate + NADP(+) = (S)-2-ethyl-2-hydroxy-3-oxobutanoate + NADPH + H(+) [RHEA:13493]
  Cofactors: Mg(2+)
  Function: Involved in the biosynthesis of branched-chain amino acids (BCAA). Catalyzes an alkyl-migration followed by a ketol-acid reduction of (S)-2-acetolactate (S2AL) to yield (R)-2,3-dihydroxy-isovalerate. In the isomerase reaction, S2AL is rearranged via a Mg-dependent methyl migration to produce 3-hydroxy-3-methyl-2-ketobutyrate (HMKB). In the reductase reaction, this 2-ketoacid undergoes a metal-dependent reduction by NADPH to yield (R)-2,3-dihydroxy-isovalerate.
  Evidence for the pathway: by sequence model
Step 3 of 4: Dihydroxy-acid dehydratase, gene ilvD (R02828), UniProt Q92M28, EC 4.2.1.9
  (2R)-2,3-dihydroxy-3-methylbutanoate => 3-methyl-2-oxobutanoate + H2O [RHEA:24809]
  (2R,3R)-2,3-dihydroxy-3-methylpentanoate => (S)-3-methyl-2-oxopentanoate + H2O [RHEA:27694]
  Cofactors: [2Fe-2S] cluster, Mg(2+)
  Function: Functions in the biosynthesis of branched-chain amino acids. Catalyzes the dehydration of (2R,3R)-2,3-dihydroxy-3-methylpentanoate (2,3-dihydroxy-3-methylvalerate) into 2-oxo-3-methylpentanoate (2-oxo-3-methylvalerate) and of (2R)-2,3-dihydroxy-3-methylbutanoate (2,3-dihydroxyisovalerate) into 2-oxo-3-methylbutanoate (2-oxoisovalerate), the penultimate precursor to L-isoleucine and L-valine, respectively.
  Evidence for the pathway: by sequence model
